FOXG1 (Homo sapiens): relations recorded in PhosphoSitePlus

FOXG1 has its phosphorylation controlled by AKT1 [PMID 17435750]; CSNK1A1 [PMID 17435750].